Equation: L-cysteine + 2-oxoglutarate = 2-oxo-3-sulfanylpropanoate + L-glutamate
Left side:
- L-cysteine [L-cysteine zwitterion]: CHEBI:35235; formula C3H7NO2S, charge 0; SMILES [NH3+][C@@H](CS)C(=O)[O-]
- 2-oxoglutarate [2-oxoglutarate(2−)]: CHEBI:16810; formula C5H4O5, charge -2; SMILES O=C([O-])CCC(=O)C(=O)[O-]
Right side:
- 2-oxo-3-sulfanylpropanoate [3-mercaptopyruvate]: CHEBI:57678; formula C3H3O3S, charge -1; SMILES O=C([O-])C(=O)CS
- L-glutamate [L-glutamate(1−)]: CHEBI:29985; formula C5H8NO4, charge -1; SMILES [NH3+][C@@H](CCC(=O)[O-])C(=O)[O-]
Reaction SMILES (left to right): [NH3+][C@@H](CS)C(=O)[O-].O=C([O-])CCC(=O)C(=O)[O-]>>O=C([O-])C(=O)CS.[NH3+][C@@H](CCC(=O)[O-])C(=O)[O-]
Status: approved, chemically balanced.

Enzymes curated in Swiss-Prot (15 proteins, 11 organisms):
- Homo sapiens (Human): GOT1 (P17174; physiological direction left-to-right; by similarity); CISD1 (Q9NZ45; physiological direction left-to-right and right-to-left; experimental; PMID:36194135)
- Rattus norvegicus (Rat): Cisd1 (B0K020; physiological direction left-to-right and right-to-left; by similarity); Got1 (P13221; physiological direction left-to-right; experimental; PMID:7113743)
- Sus scrofa (Pig): GOT1 (P00503; physiological direction left-to-right; experimental; PMID:4634443)
- Bos taurus (Bovine): GOT1 (P33097; physiological direction left-to-right; by similarity); CISD1 (Q3ZBU2; physiological direction left-to-right and right-to-left; by similarity)
- Equus caballus (Horse): GOT1 (P08906; physiological direction left-to-right; by similarity)
- Gallus gallus (Chicken): GOT1 (P00504; physiological direction left-to-right; by similarity)
- Macaca fascicularis (Crab-eating macaque) (Cynomolgus monkey): GOT1 (Q4R5L1; physiological direction left-to-right; by similarity)
- Mus musculus (Mouse): Got1 (P05201; physiological direction left-to-right; by similarity); Cisd1 (Q91WS0; physiological direction left-to-right and right-to-left; by similarity)
- Oryctolagus cuniculus (Rabbit): GOT1 (P12343; physiological direction left-to-right; by similarity)
- Pan troglodytes (Chimpanzee): GOT1 (A5A6K8; physiological direction left-to-right; by similarity)
- Pongo abelii (Sumatran orangutan) (Pongo pygmaeus abelii): GOT1 (Q5R691; physiological direction left-to-right; by similarity)

Literature: PMID:4634443, PMID:7113743

Enzyme classification: EC 2.6.1.3, cysteine transaminase
Gene Ontology function: GO:0047801 L-cysteine:2-oxoglutarate transaminase activity
Cross-references: EcoCyc CYSTEINE-AMINOTRANSFERASE-RXN; Reactome R-HSA-9012597.3; MetaCyc CYSTEINE-AMINOTRANSFERASE-RXN; KEGG R00895
Rhea entry RHEA:17441.
